A compound

Properties:
Formula: C14H16O4
Exact mass: 248.1049
Mol weight: 248.2744

The compound described above: Pyriculol
KEGG compound C16788

Cross-references:
CAS: 24868-59-5
PubChem: 96023312
ChEBI: 80728
NIKKAJI: J442.037C
